Organism: Danio rerio
EC: 1.4.1.21

Reactions catalysed
L-Aspartic acid + NADP => Iminoaspartic acid + NADPH + Hydrogen Ion

Function
Specifically catalyzes the NAD or NADP-dependent dehydrogenation of L-aspartate to iminoaspartate.

Enzyme or complex: Aspartate dehydrogenase (Putative L-aspartate dehydrogenase, aspdh, UniProt Q66I59)